A lipid-related gene of Rattus norvegicus (LIPID MAPS Proteome Database).

Similarity: Contains 1 PH domain
Similarity: Contains PH domain
KEGG pathways: B cell receptor signaling pathway
Reactome pathways: Adaptive Immune System; Antigen activates B Cell Receptor (BCR) leading to generation of second messengers; Immune System; Signaling by the B Cell Receptor (BCR)
GO function: phosphatidylinositol-3,4,5-trisphosphate binding (IEA); phosphatidylinositol-3,4-bisphosphate binding (IEA); phosphatidylinositol 3-kinase regulator activity (IEA)
GO component: phosphatidylinositol 3-kinase complex (IEA); plasma membrane (IEA)
Domains: PI3 kinase, P85 regulatory subunit; Pleckstrin homology domain; Pleckstrin homology-like domain; SH2 domain

The entry described above is Dapp1, dual adaptor of phosphotyrosine and 3-phosphoinositides (Rattus norvegicus).